Type: synthetic organic, approved drug

Targets:
- CB1 receptor [CNR1] (agonist, non-selective; pKi 8.4; human; PMID 21885167)
- CB2 receptor [CNR2] (agonist, non-selective; pKi 8.2; human; PMID 21885167)

Ligand: nabilone